Cadmium (part 3 of 3)
Danio rerio, Comparative Toxicogenomics Database, MeSH D002104

- [[Cadmium co-treated with [Polypropylenes results in increased abundance of Microplastics]] affects metabolic process] which results in increased abundance of Niacinamide, in Intestines (PMID 39288879)
- [[Cadmium co-treated with [Polypropylenes results in increased abundance of Microplastics]] affects metabolic process] which results in increased abundance of Ouabain, in Intestines (PMID 39288879)
- [[Cadmium co-treated with [Polypropylenes results in increased abundance of Microplastics]] affects metabolic process] which results in increased abundance of palmitoleic acid, in Intestines (PMID 39288879)
- [[Cadmium co-treated with [Polypropylenes results in increased abundance of Microplastics]] affects metabolic process] which results in increased abundance of prostaglandin B1, in Intestines (PMID 39288879)
- [[Cadmium co-treated with [Polypropylenes results in increased abundance of Microplastics]] affects metabolic process] which results in increased abundance of prostaglandin G2, in Intestines (PMID 39288879)
- [[Cadmium co-treated with [Polypropylenes results in increased abundance of Microplastics]] affects metabolic process] which results in increased abundance of S-Adenosylhomocysteine, in Intestines (PMID 39288879)
- [[Cadmium co-treated with [Polypropylenes results in increased abundance of Microplastics]] affects metabolic process] which results in increased abundance of sepiapterin, in Intestines (PMID 39288879)
- [[Cadmium co-treated with [Polypropylenes results in increased abundance of Microplastics]] affects metabolic process] which results in increased abundance of Spermidine, in Intestines (PMID 39288879)
- [[Cadmium co-treated with [Polypropylenes results in increased abundance of Microplastics]] affects metabolic process] which results in increased abundance of suberic acid, in Intestines (PMID 39288879)
- [[Cadmium co-treated with [Polypropylenes results in increased abundance of Microplastics]] affects metabolic process] which results in increased abundance of tetrahydrocorticosterone, in Intestines (PMID 39288879)
- [[Cadmium co-treated with [Polypropylenes results in increased abundance of Microplastics]] affects metabolic process] which results in increased abundance of valerophenone, in Intestines (PMID 39288879)
- [[Cadmium co-treated with [Polypropylenes results in increased abundance of Microplastics]] affects metabolic process] which results in increased abundance of verrucarol, in Intestines (PMID 39288879)
- [Cadmium co-treated with [Polyvinyl Chloride results in increased abundance of Microplastics]] affects metabolic process, in Intestines (PMID 39288879)
- [[Cadmium co-treated with [Polyvinyl Chloride results in increased abundance of Microplastics]] affects metabolic process] which results in decreased abundance of 1-methylguanosine, in Intestines (PMID 39288879)
- [[Cadmium co-treated with [Polyvinyl Chloride results in increased abundance of Microplastics]] affects metabolic process] which results in decreased abundance of 2-Aminoadipic Acid, in Intestines (PMID 39288879)
- [[Cadmium co-treated with [Polyvinyl Chloride results in increased abundance of Microplastics]] affects metabolic process] which results in decreased abundance of 2'-deoxy-5'-adenosine monophosphate, in Intestines (PMID 39288879)
- [[Cadmium co-treated with [Polyvinyl Chloride results in increased abundance of Microplastics]] affects metabolic process] which results in decreased abundance of 2'-deoxyadenosine, in Intestines (PMID 39288879)
- [[Cadmium co-treated with [Polyvinyl Chloride results in increased abundance of Microplastics]] affects metabolic process] which results in decreased abundance of 2-pyrrolecarboxylic acid, in Intestines (PMID 39288879)
- [[Cadmium co-treated with [Polyvinyl Chloride results in increased abundance of Microplastics]] affects metabolic process] which results in decreased abundance of 4-hydroxybutyric acid, in Intestines (PMID 39288879)
- [[Cadmium co-treated with [Polyvinyl Chloride results in increased abundance of Microplastics]] affects metabolic process] which results in decreased abundance of 7-ketolithocholic acid, in Intestines (PMID 39288879)
- [[Cadmium co-treated with [Polyvinyl Chloride results in increased abundance of Microplastics]] affects metabolic process] which results in decreased abundance of acetoacetic acid, in Intestines (PMID 39288879)
- [[Cadmium co-treated with [Polyvinyl Chloride results in increased abundance of Microplastics]] affects metabolic process] which results in decreased abundance of Acetylcarnitine, in Intestines (PMID 39288879)
- [[Cadmium co-treated with [Polyvinyl Chloride results in increased abundance of Microplastics]] affects metabolic process] which results in decreased abundance of acetyl tert-butyl dimethylindan, in Intestines (PMID 39288879)
- [[Cadmium co-treated with [Polyvinyl Chloride results in increased abundance of Microplastics]] affects metabolic process] which results in decreased abundance of Adenosine Monophosphate, in Intestines (PMID 39288879)
- [[Cadmium co-treated with [Polyvinyl Chloride results in increased abundance of Microplastics]] affects metabolic process] which results in decreased abundance of Chenodeoxycholic Acid, in Intestines (PMID 39288879)
- [[Cadmium co-treated with [Polyvinyl Chloride results in increased abundance of Microplastics]] affects metabolic process] which results in decreased abundance of Cholecalciferol, in Intestines (PMID 39288879)
- [[Cadmium co-treated with [Polyvinyl Chloride results in increased abundance of Microplastics]] affects metabolic process] which results in decreased abundance of Cholic Acid, in Intestines (PMID 39288879)
- [[Cadmium co-treated with [Polyvinyl Chloride results in increased abundance of Microplastics]] affects metabolic process] which results in decreased abundance of Citrulline, in Intestines (PMID 39288879)
- [[Cadmium co-treated with [Polyvinyl Chloride results in increased abundance of Microplastics]] affects metabolic process] which results in decreased abundance of Cytidine Monophosphate N-Acetylneuraminic Acid, in Intestines (PMID 39288879)
- [[Cadmium co-treated with [Polyvinyl Chloride results in increased abundance of Microplastics]] affects metabolic process] which results in decreased abundance of Deoxycholic Acid, in Intestines (PMID 39288879)
- [[Cadmium co-treated with [Polyvinyl Chloride results in increased abundance of Microplastics]] affects metabolic process] which results in decreased abundance of Deoxycytidine Monophosphate, in Intestines (PMID 39288879)
- [[Cadmium co-treated with [Polyvinyl Chloride results in increased abundance of Microplastics]] affects metabolic process] which results in decreased abundance of D-ribono-1,4-lactone, in Intestines (PMID 39288879)
- [[Cadmium co-treated with [Polyvinyl Chloride results in increased abundance of Microplastics]] affects metabolic process] which results in decreased abundance of Flavin Mononucleotide, in Intestines (PMID 39288879)
- [[Cadmium co-treated with [Polyvinyl Chloride results in increased abundance of Microplastics]] affects metabolic process] which results in decreased abundance of fructose-6-phosphate, in Intestines (PMID 39288879)
- [[Cadmium co-treated with [Polyvinyl Chloride results in increased abundance of Microplastics]] affects metabolic process] which results in decreased abundance of fumaric acid, in Intestines (PMID 39288879)
- [[Cadmium co-treated with [Polyvinyl Chloride results in increased abundance of Microplastics]] affects metabolic process] which results in decreased abundance of gallocatechol, in Intestines (PMID 39288879)
- [[Cadmium co-treated with [Polyvinyl Chloride results in increased abundance of Microplastics]] affects metabolic process] which results in decreased abundance of gamma-Aminobutyric Acid, in Intestines (PMID 39288879)
- [[Cadmium co-treated with [Polyvinyl Chloride results in increased abundance of Microplastics]] affects metabolic process] which results in decreased abundance of gluconic acid, in Intestines (PMID 39288879)
- [[Cadmium co-treated with [Polyvinyl Chloride results in increased abundance of Microplastics]] affects metabolic process] which results in decreased abundance of Glutamic Acid, in Intestines (PMID 39288879)
- [[Cadmium co-treated with [Polyvinyl Chloride results in increased abundance of Microplastics]] affects metabolic process] which results in decreased abundance of glutamyl-glutamic acid, in Intestines (PMID 39288879)
- [[Cadmium co-treated with [Polyvinyl Chloride results in increased abundance of Microplastics]] affects metabolic process] which results in decreased abundance of Glutathione Disulfide, in Intestines (PMID 39288879)
- [[Cadmium co-treated with [Polyvinyl Chloride results in increased abundance of Microplastics]] affects metabolic process] which results in decreased abundance of hexanoylcarnitine, in Intestines (PMID 39288879)
- [[Cadmium co-treated with [Polyvinyl Chloride results in increased abundance of Microplastics]] affects metabolic process] which results in decreased abundance of indol-3-yl pyruvic acid, in Intestines (PMID 39288879)
- [[Cadmium co-treated with [Polyvinyl Chloride results in increased abundance of Microplastics]] affects metabolic process] which results in decreased abundance of indole-3-lactic acid, in Intestines (PMID 39288879)
- [[Cadmium co-treated with [Polyvinyl Chloride results in increased abundance of Microplastics]] affects metabolic process] which results in decreased abundance of Levodopa, in Intestines (PMID 39288879)
- [[Cadmium co-treated with [Polyvinyl Chloride results in increased abundance of Microplastics]] affects metabolic process] which results in decreased abundance of Lysine, in Intestines (PMID 39288879)
- [[Cadmium co-treated with [Polyvinyl Chloride results in increased abundance of Microplastics]] affects metabolic process] which results in decreased abundance of malic acid, in Intestines (PMID 39288879)
- [[Cadmium co-treated with [Polyvinyl Chloride results in increased abundance of Microplastics]] affects metabolic process] which results in decreased abundance of methionine methyl ester, in Intestines (PMID 39288879)
- [[Cadmium co-treated with [Polyvinyl Chloride results in increased abundance of Microplastics]] affects metabolic process] which results in decreased abundance of N-acetylalanine, in Intestines (PMID 39288879)
- [[Cadmium co-treated with [Polyvinyl Chloride results in increased abundance of Microplastics]] affects metabolic process] which results in decreased abundance of N-acetylmethionine, in Intestines (PMID 39288879)
- [[Cadmium co-treated with [Polyvinyl Chloride results in increased abundance of Microplastics]] affects metabolic process] which results in decreased abundance of N-acetylphenylalanine, in Intestines (PMID 39288879)
- [[Cadmium co-treated with [Polyvinyl Chloride results in increased abundance of Microplastics]] affects metabolic process] which results in decreased abundance of Niacin, in Intestines (PMID 39288879)
- [[Cadmium co-treated with [Polyvinyl Chloride results in increased abundance of Microplastics]] affects metabolic process] which results in decreased abundance of N-lactoyl-phenylalanine, in Intestines (PMID 39288879)
- [[Cadmium co-treated with [Polyvinyl Chloride results in increased abundance of Microplastics]] affects metabolic process] which results in decreased abundance of norbuprenorphine, in Intestines (PMID 39288879)
- [[Cadmium co-treated with [Polyvinyl Chloride results in increased abundance of Microplastics]] affects metabolic process] which results in decreased abundance of octopine, in Intestines (PMID 39288879)
- [[Cadmium co-treated with [Polyvinyl Chloride results in increased abundance of Microplastics]] affects metabolic process] which results in decreased abundance of Ornithine, in Intestines (PMID 39288879)
- [[Cadmium co-treated with [Polyvinyl Chloride results in increased abundance of Microplastics]] affects metabolic process] which results in decreased abundance of phenylalanylphenylalanine, in Intestines (PMID 39288879)
- [[Cadmium co-treated with [Polyvinyl Chloride results in increased abundance of Microplastics]] affects metabolic process] which results in decreased abundance of prolylleucine, in Intestines (PMID 39288879)
- [[Cadmium co-treated with [Polyvinyl Chloride results in increased abundance of Microplastics]] affects metabolic process] which results in decreased abundance of Prostaglandin D2, in Intestines (PMID 39288879)
- [[Cadmium co-treated with [Polyvinyl Chloride results in increased abundance of Microplastics]] affects metabolic process] which results in decreased abundance of Pyridoxamine, in Intestines (PMID 39288879)
- [[Cadmium co-treated with [Polyvinyl Chloride results in increased abundance of Microplastics]] affects metabolic process] which results in decreased abundance of quinaldic acid, in Intestines (PMID 39288879)
- [[Cadmium co-treated with [Polyvinyl Chloride results in increased abundance of Microplastics]] affects metabolic process] which results in decreased abundance of Sodium Cholate, in Intestines (PMID 39288879)
- [[Cadmium co-treated with [Polyvinyl Chloride results in increased abundance of Microplastics]] affects metabolic process] which results in decreased abundance of Succinic Acid, in Intestines (PMID 39288879)
- [[Cadmium co-treated with [Polyvinyl Chloride results in increased abundance of Microplastics]] affects metabolic process] which results in decreased abundance of succinyladenosine, in Intestines (PMID 39288879)
- [[Cadmium co-treated with [Polyvinyl Chloride results in increased abundance of Microplastics]] affects metabolic process] which results in decreased abundance of Taurochenodeoxycholic Acid, in Intestines (PMID 39288879)
- [[Cadmium co-treated with [Polyvinyl Chloride results in increased abundance of Microplastics]] affects metabolic process] which results in decreased abundance of Taurocholic Acid, in Intestines (PMID 39288879)
- [[Cadmium co-treated with [Polyvinyl Chloride results in increased abundance of Microplastics]] affects metabolic process] which results in decreased abundance of Taurodeoxycholic Acid, in Intestines (PMID 39288879)
- [[Cadmium co-treated with [Polyvinyl Chloride results in increased abundance of Microplastics]] affects metabolic process] which results in decreased abundance of Tryptophan, in Intestines (PMID 39288879)
- [[Cadmium co-treated with [Polyvinyl Chloride results in increased abundance of Microplastics]] affects metabolic process] which results in decreased abundance of Uric Acid, in Intestines (PMID 39288879)
- [[Cadmium co-treated with [Polyvinyl Chloride results in increased abundance of Microplastics]] affects metabolic process] which results in decreased abundance of veratraldehyde, in Intestines (PMID 39288879)
- [[Cadmium co-treated with [Polyvinyl Chloride results in increased abundance of Microplastics]] affects metabolic process] which results in decreased abundance of xanthosine, in Intestines (PMID 39288879)
- [[Cadmium co-treated with [Polyvinyl Chloride results in increased abundance of Microplastics]] affects metabolic process] which results in increased abundance of acetophenone, in Intestines (PMID 39288879)
- [[Cadmium co-treated with [Polyvinyl Chloride results in increased abundance of Microplastics]] affects metabolic process] which results in increased abundance of andrographolide, in Intestines (PMID 39288879)
- [[Cadmium co-treated with [Polyvinyl Chloride results in increased abundance of Microplastics]] affects metabolic process] which results in increased abundance of cinnamaldehyde, in Intestines (PMID 39288879)
- [[Cadmium co-treated with [Polyvinyl Chloride results in increased abundance of Microplastics]] affects metabolic process] which results in increased abundance of cuminaldehyde, in Intestines (PMID 39288879)
- [[Cadmium co-treated with [Polyvinyl Chloride results in increased abundance of Microplastics]] affects metabolic process] which results in increased abundance of Enrofloxacin, in Intestines (PMID 39288879)
- [[Cadmium co-treated with [Polyvinyl Chloride results in increased abundance of Microplastics]] affects metabolic process] which results in increased abundance of Epitestosterone, in Intestines (PMID 39288879)
- [[Cadmium co-treated with [Polyvinyl Chloride results in increased abundance of Microplastics]] affects metabolic process] which results in increased abundance of Estradiol, in Intestines (PMID 39288879)
- [[Cadmium co-treated with [Polyvinyl Chloride results in increased abundance of Microplastics]] affects metabolic process] which results in increased abundance of Guanine, in Intestines (PMID 39288879)
- [[Cadmium co-treated with [Polyvinyl Chloride results in increased abundance of Microplastics]] affects metabolic process] which results in increased abundance of jasmone, in Intestines (PMID 39288879)
- [[Cadmium co-treated with [Polyvinyl Chloride results in increased abundance of Microplastics]] affects metabolic process] which results in increased abundance of Methionine, in Intestines (PMID 39288879)
- [[Cadmium co-treated with [Polyvinyl Chloride results in increased abundance of Microplastics]] affects metabolic process] which results in increased abundance of Neopterin, in Intestines (PMID 39288879)
- [[Cadmium co-treated with [Polyvinyl Chloride results in increased abundance of Microplastics]] affects metabolic process] which results in increased abundance of Niacinamide, in Intestines (PMID 39288879)
- [[Cadmium co-treated with [Polyvinyl Chloride results in increased abundance of Microplastics]] affects metabolic process] which results in increased abundance of palmitoleic acid, in Intestines (PMID 39288879)
- [[Cadmium co-treated with [Polyvinyl Chloride results in increased abundance of Microplastics]] affects metabolic process] which results in increased abundance of prostaglandin G2, in Intestines (PMID 39288879)
- [[Cadmium co-treated with [Polyvinyl Chloride results in increased abundance of Microplastics]] affects metabolic process] which results in increased abundance of S-Adenosylhomocysteine, in Intestines (PMID 39288879)
- [[Cadmium co-treated with [Polyvinyl Chloride results in increased abundance of Microplastics]] affects metabolic process] which results in increased abundance of Spermidine, in Intestines (PMID 39288879)
- [[Cadmium co-treated with [Polyvinyl Chloride results in increased abundance of Microplastics]] affects metabolic process] which results in increased abundance of tetrahydrocorticosterone, in Intestines (PMID 39288879)
- Cadmium affects microglia development, in Embryo, Nonmammalian, Microglia (PMID 34752834)
- Cadmium results in decreased mitochondrion organization, in Hepatocytes, Mitochondria (PMID 27323295)
- Cadmium affects mitotic cell cycle process, in Embryo, Nonmammalian (PMID 34752834)
- [Cadmium affects mitotic cell cycle process] which results in increased mitotic S phase, in Embryo, Nonmammalian (PMID 34752834)
- [cadmium nitrate results in increased abundance of Cadmium] which results in increased negative regulation of DNA methylation, in Embryo, Nonmammalian (PMID 33586102)
- Cadmium affects nitric oxide metabolic process, in Liver (PMID 28458151)
- Cadmium affects nitric oxide metabolic process, in Spleen (PMID 28458151)
- [Cadmium affects nitric oxide metabolic process] which results in decreased abundance of Nitric Oxide, in Liver (PMID 28458151)
- [Cadmium affects nitric oxide metabolic process] which results in decreased abundance of Nitric Oxide, in Spleen (PMID 28458151)
- Cadmium results in decreased nitric-oxide synthase activity, in Liver (PMID 28458151)
- Cadmium results in decreased nitric-oxide synthase activity, in Spleen (PMID 28458151)
- Cadmium results in increased nitric-oxide synthase activity, in Brain (PMID 27642707)
- Cadmium results in increased nitric-oxide synthase activity, in Liver (PMID 27642707)
- Cadmium results in increased nitric-oxide synthase activity, in Ovary (PMID 27642707)
- 2-aminoethyl diphenylborinate promotes the reaction [[Cadmium Chloride results in increased abundance of Cadmium] which results in decreased otolith development], in Embryo, Nonmammalian, Saccule and Utricle (PMID 37060951)
- 3'-O-(4-benzoyl)benzoyladenosine 5'-triphosphate inhibits the reaction [[Cadmium Chloride results in increased abundance of Cadmium] which results in decreased otolith development], in Embryo, Nonmammalian, Saccule and Utricle (PMID 37060951)
- Acetylcysteine affects the reaction [[Cadmium Chloride results in increased abundance of Cadmium] which results in decreased otolith development], in Embryo, Nonmammalian, Saccule and Utricle (PMID 37060951)
- [Cadmium Chloride affects the abundance of Cadmium] which results in decreased otolith development, in Embryo, Nonmammalian, Saccule and Utricle (PMID 37060951)
- [Cadmium Chloride results in increased abundance of Cadmium] promotes the reaction [NF023 results in decreased otolith development], in Embryo, Nonmammalian, Saccule and Utricle (PMID 37060951)
- [Calcium Chloride results in increased abundance of Calcium] inhibits the reaction [[Cadmium Chloride results in increased abundance of Cadmium] which results in decreased otolith development], in Embryo, Nonmammalian, Saccule and Utricle (PMID 37060951)
- Cadmium results in increased positive regulation of adipose tissue development, in Adipose Tissue (PMID 29511319)
- [Cadmium Chloride results in increased abundance of Cadmium] which results in increased positive regulation of apoptotic process, in Embryo, Nonmammalian, Vertebral Body (PMID 34968615)
- [[Polystyrenes results in increased abundance of Microplastics] co-treated with [Cadmium Chloride results in increased abundance of Cadmium]] results in increased positive regulation of apoptotic process, in Embryo, Nonmammalian, Esophagus, Vertebral Body (PMID 34968615)
- [Cadmium Chloride results in increased abundance of Cadmium] promotes the reaction [[Polystyrenes results in increased abundance of Microplastics] which results in increased positive regulation of reactive oxygen species biosynthetic process], in Embryo, Nonmammalian (PMID 34968615)
- Cadmium results in increased prostaglandin-endoperoxide synthase activity, in Brain (PMID 27642707)
- Cadmium results in increased prostaglandin-endoperoxide synthase activity, in Liver (PMID 27642707)
- Cadmium results in increased prostaglandin-endoperoxide synthase activity, in Ovary (PMID 27642707)
- Cadmium results in increased reactive oxygen species metabolic process, in Embryo, Nonmammalian, Intracellular Space (PMID 32045767)
- Cadmium results in increased reactive oxygen species metabolic process, in Spleen (PMID 28458151)
- [Cadmium results in increased reactive oxygen species metabolic process] which results in increased abundance of Reactive Oxygen Species, in Embryo, Nonmammalian, Intracellular Space (PMID 32045767)
- [Cadmium results in increased reactive oxygen species metabolic process] which results in increased abundance of Reactive Oxygen Species, in Spleen (PMID 28458151)
- [Cadmium Chloride results in increased abundance of Cadmium] which affects regulation of circadian rhythm, in Embryo, Nonmammalian (PMID 27784643)
- [[Cadmium Chloride results in increased abundance of Cadmium] which affects regulation of circadian rhythm] which affects the expression of BMAL1B mRNA, in Embryo, Nonmammalian (PMID 27784643)
- [[Cadmium Chloride results in increased abundance of Cadmium] which affects regulation of circadian rhythm] which affects the expression of CLOCKA mRNA, in Embryo, Nonmammalian (PMID 27784643)
- Cadmium affects regulation of heart rate, in Embryo, Nonmammalian (PMID 32045767, 34752834)
- [Cadmium Chloride results in increased abundance of Cadmium] which affects startle response, in Embryo, Nonmammalian (PMID 37060951)
- [Cadmium co-treated with [Polypropylenes results in increased abundance of Microplastics]] results in increased superoxide dismutase activity, in Intestines (PMID 39288879)
- [Cadmium Chloride results in increased abundance of Cadmium] which affects swimming behavior, in Embryo, Nonmammalian (PMID 37060951)
- [Calcium Chloride results in increased abundance of Calcium] inhibits the reaction [[Cadmium Chloride results in increased abundance of Cadmium] which affects swimming behavior], in Embryo, Nonmammalian (PMID 37060951)
